cinnamoyl-CoA biosynthesis

Organisms with evidence: Arabidopsis thaliana, Arabidopsis thaliana, Catharanthus roseus, Cucumis sativus, Hypericum androsaemum, Nicotiana tabacum
Source: PlantCyc 17.0

Identifier: PWY-6457
Pathway class: Cinnamate Biosynthesis; Aromatic Compound Biosynthesis
Part of: hyperxanthone E biosynthesis; benzoate biosynthesis I (CoA-dependent, β-oxidative); benzoate biosynthesis III (CoA-dependent, non-β-oxidative)
Linked pathways: (E)-cinnamoyl-CoA -> benzoyl-CoA biosynthesis -> benzoate biosynthesis III (CoA-dependent, non-β-oxidative) -> benzoate biosynthesis I (CoA-dependent, β-oxidative) -> curcuminoid biosynthesis -> pinobanksin biosynthesis -> pinosylvin metabolism; salicylate -> volatile benzenoid biosynthesis I (ester formation); benzoyl-CoA -> volatile benzenoid biosynthesis I (ester formation)
Expected taxonomic range: Embryophyta; Bacteria
References: PMID 7197898, 15145789, 19896942, 12511484, 12502351, 12082112, 14458851, 17612622, 16456646

Summary:
General Background (E)-cinnamoyl-CoA and the closely related compound, 4-coumaroyl-CoA are important precursors to a number of compound classes, including phenylpropanoids, flavonoids, and volatile benzenoids in plants and polyketides in plants and bacteria [PMID 12502351, 19258320]. Members of these classes can play many roles, for instance as defense, signaling, pigment, and aroma compounds. About This Pathway Both (E)-cinnamoyl-CoA and 4-coumaroyl-CoA are derived from trans-cinnamate produced from L-phenylalanine by the activity of a phenylalanine ammonia lysase (PAL). Their only structural difference is the presence of a hydroxyl group in the 4-position on the benzene ring. If the hydroxyl group is added directly to trans-cinnamate, then 4-coumaroyl-CoA can be made without a (E)-cinnamoyl-CoA intermediate (see phenylpropanoid biosynthesis, initial reactions and phenylpropanoid biosynthesis). However, as shown in this pathway, trans-cinnamate can be also be a direct substrate for a CoA ligase. In some cases, the (E)-cinnamoyl-CoA generated by this enzyme may be used directly in secondary metabolic pathways (e.g. benzoate biosynthesis I (CoA-dependent, β-oxidative), pinobanksin biosynthesis), however, it may also be used to produce 4-coumaroyl-CoA through a late hydroxylation (e.g. curcuminoid biosynthesis). Although PAL has been well-characterized in plants since its initial discovery in 1961 [PMID 14458851], it wasn't until much later than an enzyme believed to be responsible for catalyzing the second step in this pathway was first identified in bacteria [PMID 12502351]. In plants, the first step in this pathway is often rate limiting, for example, in the production of flavonoids. Therefore, expression levels and activity levels of PAL are often highly regulated and changes are induced by different stresses (rev. in [PMID 17612622], ex. in [PMID 16456646]).

Steps:
1. L-phenylalanine => trans-cinnamate + ammonium (EC 4.3.1.25, 4.3.1.24; PHENYLALANINE-AMMONIA-LYASE-RXN)
   enzyme: phenylalanine ammonia lyase [Arabidopsis thaliana], encoded by PAL1 (AT2G37040); evidence: PMID 7888622
2. trans-cinnamate + coenzyme A + ATP => (E)-cinnamoyl-CoA + AMP + pyrophosphate (EC 6.2.1; RXN-2001)
   enzyme: cinnamate:CoA ligase [Hypericum calycinum], encoded by CNL; activated by Mg2+, K+; inhibited by Cu2+; located in peroxisome; evidence: PMID 22992510. Note: CNL has cinnamate:CoA ligase activity based on in vitro assays. Though CNL can act on a number of substrates, the level of activity is substantially reduced when compounds other than trans-cinnamate are used in the assay. For example, CoA ligase activity is drops by almost 80% when 4-coumarate is used as the substrate. Transcripts of CNL are up-regulated following treatment with a yeast elicitor and prior to production of the hyperxanthone E phytoalexin suggesting that this enzyme helps to shunt trans-cinnamate towards benzenoid compound biosynthesis, such as hyperxanthone E biosynthesis, and away from phenylpropanoid biosynthesis. The activity of this enzyme depends on Mg2+ and K+. Optimal concentrations for these cations are 2.5 and 100 mM, respectively.
   enzyme: cinnamate:CoA ligase [Hypericum androsaemum], gene not recorded; evidence: PMID 11882941. Note: This enzymatic activity was detected in extracts of cell cultures of Hypericum androsaemum. This was the sole activity detected in the 0-30% ammonium sulfate fractions of the extract. Further testing revealed that 3-coumaric acid could also be used as a substrate by the enzyme in vitro (with only 33% of the activity observed with trans-cinnamate) but, several other cinnamic and benzoic acids were not suitable enzymes at all in vitro. The activity of this enzyme in cell cultures appears to be up-regulated by methyl jasmonate. This plant signaling defense compound also stimulates the activity of several other enzymes in the benzoate biosynthesis III (CoA-dependent, non-β-oxidative) pathway, and precedes a rise in the production of xanthones, a class of secondary metabolites made in Hypericum androsaemum.
   enzyme: trans-cinnamate:CoA ligase [Petunia x hybrida], encoded by CNL; located in peroxisome; evidence: PMID 22649270, 22771854. Note: CNL (CiNnamate:CoA Ligase),also known as AAE (Acyl Activating Enzyme), is believed to perform the first committed step in a benzenoid biosynthetic route in Petunia x hybrida [PMID 22771854, 22649270]. Recombinant His-tagged CNL affinity-purified from E.coli showed activity with 4-coumarate, trans-caffeate, and trans-cinnamate in vitro. But, it had the highest affinity for and highest catalytic activity with trans-cinnamate suggesting that this is the preferred endogenous substrate for this enzyme. CNL/AAE did not show any activity with ferulic acid, benzoic acid, or short, medium, or long-chain fatty acids. Its cinnamate:CoA ligase activity was further supported through experiments performed using a chemically refolded recombinant preparation of CNL derived from a cDNA that gives rise to a shorter protein. Several additional types of evidence support the identity of CNL/AAE as a trans-cinnamate:CoA ligase. First, changes in AAE transcripts levels seem to match those observed for other enzymes participating in the floral volatile benzenoid/phenylpropanoid biosynthetic pathway and CNL/AAE transcripts are similarly expressed at a notably higher level in petal limb tissue. Second, RNAi-based analyses reveal that knocking down CNL/AAE transcript levels compromise the ability of the plants to produce benzenoid compounds downstream of benzoyl-CoA such as phenylethylbenzoate and benzylbenzoate. Finally, CNL/AAE localizes to the peroxisome consistent with the localization of another enzyme in this pathway [PMID 22649270, 22771854, 19659733].

Genes (2): PAL1, CNL
